Pathway figure: SALL4 promotes cancer stem-like cell phenotype and radioresistance in oral squamous cell carcinomas via methyltransferase-like 3-mediated m6A modification
Paper: SALL4 promotes cancer stem-like cell phenotype and radioresistance in oral squamous cell carcinomas via methyltransferase-like 3-mediated m6A modification. Junhong Huang, et al. Cell Death Dis. 2024 Feb;15(2). PMC10866932, F7
Possible Homo sapiens genes, matched automatically to the figure's text: METTL3, CTNNB1, SALL4, CD44, CCND1

Caption: Schematic model depicting that SALL4 promotes OSCC radioresistance through Wnt/β-catenin signaling pathway
